Organism: Pseudomonas aeruginosa PAO1
Location: Cytoplasmic
General function: biosynthetic process
Specific function: hydrolase activity, acting on ester bonds

Gene Ontology
Function: hydrolase activity, acting on ester bonds
Process: biosynthetic process

Protein: probable thioesterase (PA2411)